Regulation of muscle cell regeneration and physiology enabled by cox7a1 Drer
Organism: Danio rerio
Type: Gene Ontology causal activity model

Activities:
1. activity of cox7a1 [mutant phenotype: PMID 38701784]
   is causally upstream of or within regulation of cardiac muscle tissue regeneration [mutant phenotype: PMID 38701784]
2. activity of cox7a1 [mutant phenotype: PMID 38701784]
   is causally upstream of or within respiratory chain complex IV assembly [mutant phenotype: PMID 38701784]

Gene products: cox7a1